# CEBPD
Type: protein
Organism: Homo sapiens
Identifier: P49716
Protein name: CCAAT/enhancer-binding protein delta

Curated causal relations that act on it:
- dexamethasone (chemical) increases the expression of CEBPD (indirect).
  Evidence (PMID 8754811; Homo sapiens): The differentiation of 3t3 preadipocytes into adipocytes is accompanied by a transient induction of c/ebpbeta and c/ebpdelta expression in response to treatment of the cells with methylisobutylxanthine (mix) and dexamethasone (dex), respectively
- CSNK2A1 (Casein kinase II subunit alpha) up-regulates the activity of CEBPD by phosphorylation at Ser57 (PAMYDDEsAIDFSAY).
  Evidence (PMID 25680545; in vitro): Here, we have identified the CCAAT/enhancer binding protein δ (C/EBPδ) as a new substrate for CK2. Using point mutants of C/EBPδ the major phosphorylation site for CK2 was mapped to serine 57, which is located within the transactivation domain of C/EBPδ. For proper functioning as a transcription factor C/EBPδ has to be translocated into the nucleus where it forms heterodimers with other members of the C/EBP family of proteins and ATF4. Here, we found that CK2 phosphorylation does neither influence the subcellular localization of C/EBPδ nor its interaction with C/EBPβ, but rather does CK2 phosphorylation modulate the transcriptional activity of C/EBPδ.
- NR3C1 (Glucocorticoid receptor) up-regulates the quantity of CEBPD by transcriptional regulation.
  Evidence (PMID 1840554; Mus musculus, 3T3-L1 cell): The expression levels of both C/EBPB and C/EBPD are increased dramatically during the time of hormonal stimulation (see Fig. 8). Furthermore, the C/EBPB- and C/EBPD encoding genes are activated directly by adipogenic hormones
  Evidence (PMID 10649448; Mus musculus, 3T3-L1 cell): We conclude that glucocorticoid-induced adipogenesis from bone marrow stromal cells is mediated through a reaction cascade in which dexamethasone transcriptionally activates C/EBPδ; C/EBPδ then binds to PPARγ2 promoter and transactivates PPARγ2 gene expression.
- STAT3 (Signal transducer and activator of transcription 3) increases the expression of CEBPD by transcriptional regulation (indirect).
  Evidence (PMID 25787076; Mus musculus): P-Stat3 stimulates C/EBPδ expression and activity, which increases myostatin and MAFbx/Atrogin-1 and MuRF-1. Both pathways result in protein losses in muscle.
  Evidence (PMID 24011072; Mus musculus): To assess whether Stat3 affects C/EBPδ expression, we co-transfected C2C12 myoblasts with a plasmid expressing a C/EBPδpromoter-driven luciferase plus a lentivirus expressing the constitutively active Stat3C-GFP. Overexpression of Stat3C increased C/EBPδpromoter activity compared to that in lentivirus expressing GFP control
- KLHL9 (Kelch-like protein 9) destabilizes CEBPD by binding.
  Evidence (PMID 25303533; Homo sapiens, glioblastoma cell): KLHL9 mediates poly-ubiquitylation of C/EBPβ and C/EBPδ isoforms. We confirmed KLHL9 deletions in an independent cohort and showed that this protein is necessary for Cul3-ligase mediated ubiquitylation and proteasomal degradation of established MES-GBM MRs, C/EBPβ and C/EBPδ.
- SMAD3/SMAD4 (complex: SMAD3, SMAD4) down-regulates CEBPD by binding.
  Evidence (PMID 12524424; Homo sapiens): C/ebpbeta and c/ebpdelta were found to physically interact with smad3 and smad4, and smad3 cooperated with smad4 and tgf-beta signaling to repress the transcriptional activity of c/ebps.
- GSK3B (Glycogen synthase kinase-3 beta) destabilizes CEBPD by phosphorylation.
  Evidence (PMID 23575666; Homo sapiens): Phosphorylation of C/EBPdelta by GSK-3beta is required for its degradation by FBXW7alpha.
- Cullin 3-RBX1-Skp1 (complex: RBX1, SKP1, CUL3) destabilizes CEBPD by polyubiquitination.
  Evidence (PMID 25303533; Homo sapiens, glioblastoma cell): KLHL9 mediates poly-ubiquitylation of C/EBPβ and C/EBPδ isoforms. We confirmed KLHL9 deletions in an independent cohort and showed that this protein is necessary for Cul3-ligase mediated ubiquitylation and proteasomal degradation of established MES-GBM MRs, C/EBPβ and C/EBPδ.
- SOX9 (Transcription factor SOX-9) represses the expression of CEBPD by transcriptional regulation.
  Evidence (PMID 19254573; Homo sapiens): Sox9 directly binds to the promoter regions of c/ebpbeta and c/ebpdelta to suppress their promoter activity, preventing adipocyte differentiation